Organism: Geobacter metallireducens (strain ATCC 53774 / DSM 7210 / GS-15)

Member: 8-amino-7-oxononanoate synthase, gene bioF (Gmet_0842), UniProt Q39XE0, EC 2.3.1.47
  6-carboxyhexanoyl-[ACP] + L-alanine + H(+) = (8S)-8-amino-7-oxononanoate + holo-[ACP] + CO2 [RHEA:42288]
  Cofactors: pyridoxal 5'-phosphate
  Evidence for the pathway: by sequence model

Sub-pathway: biotin from 7,8-diaminononanoate
Step 2 of 2: Biotin synthase, gene bioB (Gmet_1582), UniProt Q39VB0, EC 2.8.1.6
  (4R,5S)-dethiobiotin + (sulfur carrier)-SH + 2 reduced [2Fe-2S]-[ferredoxin] + 2 S-adenosyl-L-methionine = (sulfur carrier)-H + biotin + 2 5'-deoxyadenosine + 2 L-methionine + 2 oxidized [2Fe-2S]-[ferredoxin] [RHEA:22060]
  Cofactors: [4Fe-4S] cluster, [2Fe-2S] cluster
  Function: Catalyzes the conversion of dethiobiotin (DTB) to biotin by the insertion of a sulfur atom into dethiobiotin via a radical-based mechanism.
  Evidence for the pathway: by sequence model

Pathway: biotin biosynthesis (cofactor biosynthesis) in Geobacter metallireducens (strain ATCC 53774 / DSM 7210 / GS-15).
